anthocyanin biosynthesis (pelargonidin 3-O-glucoside)

Organism: Arabidopsis thaliana
Source: AraCyc 15.0

Reactions in order:
1. (2R,3S,4S)-leucopelargonidin + 2-oxoglutarate + oxygen => H+ + pelargonidin + succinate + CO2 + 2 H2O (EC 1.14.11.19; LEUCPEL-RXN)
   enzyme: (2R,3S,4S)-leucopelargonidin dioxygenase, encoded by AT4G22870.2; evidence: computational
   enzyme: anthocyanidin synthase, encoded by AT4G22880.1; evidence: experimental, PMID 11223521, 12940955, 9112784. Note: The cDNA encoding anthocyanidin synthase in Arabidopsis thaliana has been isolated and mapped to the chromosome 4 [PMID 9112784]. It has been found to be a 'late' gene acting in the metabolic sequence to anthocyanidins and proanthocyanins where it precedes the anthocyanidin reductase responsible for the formation of epicatechin in Arabidopsis [PMID 9112784] [PMID 12940955]. Abrahams and colleagues confirmed the TDS4 gene (At4g22880) as the one encoding anthocyanidin synthase (synonym LDOX - leucoanthocyanidin dioxygenase).
2. UDP-α-D-glucose + pelargonidin => UDP + pelargonidin-3-O-β-D-glucoside + H+ (EC 2.4.1.115; PELUDP-RXN)
   enzyme: anthocyanidin 3-O-glucosyltransferase, encoded by AT5G17040.1, UGT78D3 (AT5G17030.1); evidence: computational
   enzyme: anthocyanidin 3-O-glucosyltransferase, encoded by UGT78D2 (AT5G17050.1); evidence: experimental, PMID 17277900, 15807784. Note: The At5g17050 gene has been found to encode a flavonoid 3-O-glucosyltransferase in Arabidopsis thaliana introducing a glucose group to the 3-position of the flavonoid C-ring. The gene was induced in response to plants overexpressing the PAP1 gene encoding an MYB transcription factor. Homozygote mutants bearing T-DNA insertions of the gene did not produce the protein and were found to contain significantly less anthocyanins than the wild type. The molecular function was confirmed by expressing recombinant proteins in E. coli. The enzyme accepted both anthocyanidins (cyanidin, pelargonidin and delphinidin) and flavonols (kaempferol, quercetin and myricetin) and converted them to the corresponding 3-O-glucosides. The enzyme also accepted flavonoids which have not been found in Arabidopsis (delphinidin, myricetin) [PMID 15807784].

Genes (8): AT4G22870, LDOX, AT5G17040, UGT78D2, UGT78D3, AT2G18560, AT4G36770, AT2G18570

Identifier: PWY-7267
Pathway class: Anthocyanin Biosynthesis
Linked pathways: pelargonidin-3-O-β-D-glucoside -> salvianin biosynthesis; pelargonidin -> proanthocyanidins biosynthesis from flavanols; (2R,3S,4S)-leucopelargonidin -> proanthocyanidins biosynthesis from flavanols -> leucopelargonidin and leucocyanidin biosynthesis
Evidence: experimental
References: PMID 12828368, 14561507, 16084717, 15282635, 11960739, 11820759, 11130659, 12376640, 11316805, 19673489, 11559107

Summary:
General Background

Anthocyanins are water-soluble, secondary plant products that constitute a major subgroup (about 15 to 20%) of flavonoids. Almost all vascular plants possess basic anthocyanins such as pelargonidin-3-O-glucoside (this pathway) and cyanidin-3-O-glucoside (anthocyanin biosynthesis) responsible for the red to magenta coloration of flowers and fruits and delphinidin-3-O-glucoside (anthocyanin biosynthesis (delphinidin 3-O-glucoside)) introducing blue tones to the floral organs of plants [PMID 11130659].

Anthocyanins play important roles as pigments of flowers and fruits in numerous plants across the plant kingdom to attract insects for pollination and act as protectants against UV-B irradiation [PMID 14561507]. They also exhibit anti-oxidant activities and therefore may serve as potential anticancer [PMID 16084717] and anti-arteriosclerosis compounds in human health [PMID 15282635] [PMID 12828368] [PMID 11960739]. Anthocyanines constitute biological active metabolites that also modulate inter-species relationships being intimately connected with the co-existence of plants with, e.g. insects, mammals, and birds [PMID 11820759].

About This Pathway

As described for the biosynthesis of cyanidin- (see anthocyanin biosynthesis) and delphinidin-derived anthocyanins (see anthocyanin biosynthesis (delphinidin 3-O-glucoside)) pelargonidin-based pigments are built up in a series of two enzymes, the anthocyanidin synthase (ANS - synonym leucoanthocyanidin dioxygenase - LDOX) converting (2R,3S,4S)-leucopelargonidin to pelargonidin and the UDPG: flavonoid 3-O-glucosyltransferase (3-UGT) producing the first stable anthocyanin of this pathway, i.e. pelargonidin-3-O-β-D-glucoside (for a more comprehensive comment see - anthocyanin biosynthesis).

The anthocyanidin synthase has been proposed to be a component of a macromolecular complex located at the endoplasmatic reticulum. In dependence on the enzymes involved in the complex (e.g. flavonoid 3',5'-hydroxylase) and their metabolic order the ANS is involved in the production of pelargonidin-derived pigments as found in strawberry [PMID 12376640] and recombinant petunia ANS expressed with 3-UGT in Escherichia coli [PMID 11316805]. However, specific data addressing this reaction with regard to kinetic parameter and substrate specificity remain to be reported.

The flavonoid 3-O-glucosyltransferases involved in this pathway have been found to cover a broader spectrum of anthocyanidins. This is indicated by the occurrence of pelargonidin-3-O-β-D-glucoside in Vitis vinifera [PMID 19673489] and strawberry [PMID 11559107] representing species containing pelargonidin-derived anthocyanins.
